Rotenone (part 6 of 8)
Rattus norvegicus, Comparative Toxicogenomics Database, MeSH D012402

- repaglinide inhibits the reaction [Rotenone affects grooming behavior] (PMID 36538285)
- Rotenone affects grooming behavior (PMID 35654124, 36538285)
- Rotenone results in decreased growth plate cartilage morphogenesis, in Femur (PMID 28374803)
- Chloroquine inhibits the reaction [Venlafaxine Hydrochloride inhibits the reaction [Rotenone results in increased histone H3 acetylation]], in Neostriatum (PMID 35104487)
- Rotenone results in increased histone H3 acetylation, in Neostriatum (PMID 35104487)
- Venlafaxine Hydrochloride inhibits the reaction [Rotenone results in increased histone H3 acetylation], in Neostriatum (PMID 35104487)
- Curcumin analog inhibits the reaction [Rotenone results in increased hydrogen peroxide biosynthetic process], in Dopaminergic Neurons, Cell Line (PMID 27535828)
- Curcumin inhibits the reaction [Rotenone results in increased hydrogen peroxide biosynthetic process], in Dopaminergic Neurons, Cell Line (PMID 27535828)
- echinacoside inhibits the reaction [Rotenone results in increased hydrogen peroxide biosynthetic process], in Embryo, Mammalian, Neurons, Cells, Cultured (PMID 23189969)
- Rotenone results in increased hydrogen peroxide biosynthetic process, in Liver, Microsomes (PMID 18022205)
- Rotenone results in increased hydrogen peroxide biosynthetic process, in Embryo, Mammalian, Neurons, Cells, Cultured (PMID 23189969)
- [Succinic Acid co-treated with Rotenone] results in increased hydrogen peroxide catabolic process, in Brain, Mitochondria (PMID 20558743)
- 3-(2,4-dichloro-5-methoxyphenyl)-2-sulfanyl-4(3H)-quinazolinone inhibits the reaction [Rotenone results in increased inflammatory response], in Olfactory Bulb (PMID 32088201)
- repaglinide inhibits the reaction [Rotenone results in increased inflammatory response], in Corpus Striatum (PMID 36538285)
- Rotenone results in increased inflammatory response, in Olfactory Bulb (PMID 32088201)
- Rotenone results in increased inflammatory response, in Corpus Striatum (PMID 36538285)
- Rotenone results in decreased intestinal motility, in Intestines (PMID 36965781)
- vinpocetine inhibits the reaction [Rotenone results in decreased intestinal motility], in Intestines (PMID 36965781)
- carbidopa, levodopa drug combination inhibits the reaction [Rotenone results in decreased lactate dehydrogenase activity], in Brain (PMID 34042043)
- Curcumin inhibits the reaction [Rotenone results in decreased lactate dehydrogenase activity], in Brain (PMID 34042043)
- Rotenone results in decreased lactate dehydrogenase activity, in Brain (PMID 34042043)
- Rotenone results in increased lactate dehydrogenase activity, in Corpus Striatum (PMID 35187747)
- taxifolin inhibits the reaction [Rotenone results in increased lactate dehydrogenase activity], in Corpus Striatum (PMID 35187747)
- ZM 241385 inhibits the reaction [Rotenone results in decreased lactate dehydrogenase activity], in Brain (PMID 34042043)
- Rotenone results in increased lactic acid secretion, in Blood (PMID 28374803)
- Rotenone results in increased L-aspartate:2-oxoglutarate aminotransferase activity, in Serum (PMID 35253580)
- asiaticoside inhibits the reaction [Rotenone results in decreased learning] (PMID 28238857)
- Rotenone results in decreased learning (PMID 28238857, 36965781)
- vinpocetine inhibits the reaction [Rotenone results in decreased learning] (PMID 36965781)
- Rotenone affects leukocyte homeostasis, in Leukocytes (PMID 36965781)
- vinpocetine inhibits the reaction [Rotenone affects leukocyte homeostasis], in Leukocytes (PMID 36965781)
- 1-((5-chloro-1H-indol-2-yl)carbonyl)-4-methylpiperazine inhibits the reaction [Rotenone results in increased Lewy body formation], in Pars Compacta (PMID 30408497)
- Rotenone results in increased Lewy body formation, in Pars Compacta (PMID 30408497)
- 1-trifluoromethoxyphenyl-3-(1-propionylpiperidine-4-yl)urea inhibits the reaction [Docosahexaenoic Acids inhibits the reaction [[Rotenone affects lipid catabolic process] which results in increased abundance of Thiobarbituric Acid Reactive Substances]], in Corpus Striatum (PMID 33279658)
- Agmatine inhibits the reaction [[Rotenone affects lipid catabolic process] which results in increased abundance of Malondialdehyde], in Mesencephalon (PMID 30001633)
- Anacardic Acids inhibits the reaction [[Rotenone affects lipid catabolic process] which results in increased abundance of Malondialdehyde], in Substantia Nigra (PMID 29520721)
- Anacardic Acids inhibits the reaction [[Rotenone affects lipid catabolic process] which results in increased abundance of Malondialdehyde], in Cerebral Cortex (PMID 29520721)
- Anacardic Acids inhibits the reaction [[Rotenone affects lipid catabolic process] which results in increased abundance of Malondialdehyde], in Corpus Striatum (PMID 29520721)
- Apigenin inhibits the reaction [Rotenone results in increased lipid catabolic process], in Substantia Nigra (PMID 28389404)
- asiaticoside inhibits the reaction [Rotenone results in increased lipid catabolic process], in Corpus Striatum (PMID 28238857)
- Bibenzyls inhibits the reaction [Rotenone results in increased lipid catabolic process], in PC12 Cells (PMID 28245986)
- caryophyllene inhibits the reaction [[Rotenone affects lipid catabolic process] which results in increased abundance of Malondialdehyde], in Mesencephalon (PMID 27316720)
- Docosahexaenoic Acids inhibits the reaction [[Rotenone affects lipid catabolic process] which results in increased abundance of Thiobarbituric Acid Reactive Substances], in Corpus Striatum (PMID 33279658)
- montelukast inhibits the reaction [Rotenone results in increased lipid catabolic process], in Corpus Striatum (PMID 30222980)
- Quercetin inhibits the reaction [Rotenone results in increased lipid catabolic process], in Brain (PMID 27252111)
- Rotenone affects lipid catabolic process, in Substantia Nigra (PMID 29520721)
- Rotenone affects lipid catabolic process, in Cerebral Cortex (PMID 29520721)
- Rotenone affects lipid catabolic process, in Corpus Striatum (PMID 29520721, 33279658)
- Rotenone affects lipid catabolic process, in Mesencephalon (PMID 27316720, 30001633)
- [Rotenone affects lipid catabolic process] which results in increased abundance of Malondialdehyde, in Substantia Nigra (PMID 29520721)
- [Rotenone affects lipid catabolic process] which results in increased abundance of Malondialdehyde, in Cerebral Cortex (PMID 29520721)
- [Rotenone affects lipid catabolic process] which results in increased abundance of Malondialdehyde, in Corpus Striatum (PMID 29520721)
- [Rotenone affects lipid catabolic process] which results in increased abundance of Malondialdehyde, in Mesencephalon (PMID 27316720, 30001633)
- [Rotenone affects lipid catabolic process] which results in increased abundance of Thiobarbituric Acid Reactive Substances, in Corpus Striatum (PMID 33279658)
- Rotenone results in increased lipid catabolic process, in Brain (PMID 27252111)
- Rotenone results in increased lipid catabolic process, in PC12 Cells (PMID 28245986, 30951809)
- Rotenone results in increased lipid catabolic process, in Substantia Nigra (PMID 28389404)
- Rotenone results in increased lipid catabolic process, in Corpus Striatum (PMID 28238857, 30222980)
- 1-(1-acetyl-piperidine-4-yl)-3-adamantan-1-yl-urea inhibits the reaction [Rotenone results in increased lipid oxidation], in Dopaminergic Neurons, Cell Line (PMID 30472438)
- 1-(1-acetyl-piperidine-4-yl)-3-adamantan-1-yl-urea inhibits the reaction [[Rotenone results in increased lipid oxidation] which results in increased abundance of Malondialdehyde], in Dopaminergic Neurons, Cell Line (PMID 30472438)
- Curcumin analog inhibits the reaction [Rotenone results in increased lipid oxidation], in Dopaminergic Neurons, Cell Line (PMID 27535828)
- Curcumin analog inhibits the reaction [[Rotenone results in increased lipid oxidation] which results in increased abundance of Malondialdehyde], in Dopaminergic Neurons, Cell Line (PMID 27535828)
- Curcumin inhibits the reaction [Rotenone results in increased lipid oxidation], in Dopaminergic Neurons, Cell Line (PMID 27535828)
- Curcumin inhibits the reaction [[Rotenone results in increased lipid oxidation] which results in increased abundance of Malondialdehyde], in Dopaminergic Neurons, Cell Line (PMID 27535828)
- Exenatide inhibits the reaction [Rotenone results in increased lipid oxidation], in Nervous System (PMID 28918840)
- Exenatide inhibits the reaction [[Rotenone results in increased lipid oxidation] which results in increased abundance of Malondialdehyde], in Nervous System (PMID 28918840)
- PQQ Cofactor inhibits the reaction [Rotenone results in increased lipid oxidation], in Mesencephalon (PMID 26276080)
- PQQ Cofactor inhibits the reaction [Rotenone results in increased lipid oxidation], in Liver (PMID 25843018)
- PQQ Cofactor inhibits the reaction [[Rotenone results in increased lipid oxidation] which results in increased abundance of Malondialdehyde], in Mesencephalon (PMID 26276080)
- PQQ Cofactor inhibits the reaction [[Rotenone results in increased lipid oxidation] which results in increased abundance of Malondialdehyde], in Liver (PMID 25843018)
- Roflumilast inhibits the reaction [[Rotenone results in increased lipid oxidation] which results in increased abundance of Malondialdehyde], in Corpus Striatum (PMID 36706892)
- Rotenone results in increased lipid oxidation, in Mesencephalon (PMID 26276080)
- Rotenone results in increased lipid oxidation, in Liver (PMID 25843018)
- Rotenone results in increased lipid oxidation, in Corpus Striatum (PMID 25446674, 36706892, 36965781)
- Rotenone results in increased lipid oxidation, in Dopaminergic Neurons, Cell Line (PMID 27535828, 30472438)
- Rotenone results in increased lipid oxidation, in Nervous System (PMID 28918840)
- Rotenone results in increased lipid oxidation, in Prefrontal Cortex (PMID 36965781)
- Rotenone results in increased lipid oxidation, in Cerebellum (PMID 36965781)
- [Rotenone results in increased lipid oxidation] which results in increased abundance of Malondialdehyde, in Mesencephalon (PMID 26276080)
- [Rotenone results in increased lipid oxidation] which results in increased abundance of Malondialdehyde, in Liver (PMID 25843018)
- [Rotenone results in increased lipid oxidation] which results in increased abundance of Malondialdehyde, in Dopaminergic Neurons, Cell Line (PMID 27535828, 30472438)
- [Rotenone results in increased lipid oxidation] which results in increased abundance of Malondialdehyde, in Nervous System (PMID 28918840)
- [Rotenone results in increased lipid oxidation] which results in increased abundance of Malondialdehyde, in Corpus Striatum (PMID 36706892, 36965781)
- [Rotenone results in increased lipid oxidation] which results in increased abundance of Malondialdehyde, in Prefrontal Cortex (PMID 36965781)
- [Rotenone results in increased lipid oxidation] which results in increased abundance of Malondialdehyde, in Cerebellum (PMID 36965781)
- [Rotenone results in increased lipid oxidation] which results in increased abundance of Thiobarbituric Acid Reactive Substances, in Corpus Striatum (PMID 25446674)
- saxagliptin inhibits the reaction [Rotenone results in increased lipid oxidation], in Corpus Striatum (PMID 25446674)
- saxagliptin inhibits the reaction [[Rotenone results in increased lipid oxidation] which results in increased abundance of Thiobarbituric Acid Reactive Substances], in Corpus Striatum (PMID 25446674)
- vinpocetine inhibits the reaction [[Rotenone results in increased lipid oxidation] which results in increased abundance of Malondialdehyde], in Prefrontal Cortex (PMID 36965781)
- vinpocetine inhibits the reaction [[Rotenone results in increased lipid oxidation] which results in increased abundance of Malondialdehyde], in Cerebellum (PMID 36965781)
- vinpocetine inhibits the reaction [[Rotenone results in increased lipid oxidation] which results in increased abundance of Malondialdehyde], in Corpus Striatum (PMID 36965781)
- 1-trifluoromethoxyphenyl-3-(1-propionylpiperidine-4-yl)urea inhibits the reaction [Docosahexaenoic Acids inhibits the reaction [Rotenone results in decreased locomotion involved in locomotory behavior]] (PMID 33279658)
- 3-(2,4-dichloro-5-methoxyphenyl)-2-sulfanyl-4(3H)-quinazolinone inhibits the reaction [Rotenone affects locomotion involved in locomotory behavior] (PMID 32088201)
- Agmatine inhibits the reaction [Rotenone affects locomotion involved in locomotory behavior] (PMID 30001633)
- [Amphetamine co-treated with Rotenone] affects locomotion involved in locomotory behavior (PMID 23357119)
- Anacardic Acids inhibits the reaction [Rotenone results in decreased locomotion involved in locomotory behavior] (PMID 29520721)
- [Apomorphine co-treated with Rotenone] affects locomotion involved in locomotory behavior (PMID 23357119)
- Chloroquine inhibits the reaction [Venlafaxine Hydrochloride inhibits the reaction [Rotenone results in decreased locomotion involved in locomotory behavior]] (PMID 35104487)
- Dabigatran inhibits the reaction [Rotenone results in decreased locomotion involved in locomotory behavior] (PMID 28585189)
- Docosahexaenoic Acids inhibits the reaction [Rotenone results in decreased locomotion involved in locomotory behavior] (PMID 33279658)
- FBXO22 protein inhibits the reaction [Rotenone results in decreased locomotion involved in locomotory behavior] (PMID 34182063)
- montelukast inhibits the reaction [Rotenone results in decreased locomotion involved in locomotory behavior] (PMID 30222980)
- Quercetin inhibits the reaction [[Amphetamine co-treated with Rotenone] affects locomotion involved in locomotory behavior] (PMID 23357119)
- Quercetin inhibits the reaction [[Apomorphine co-treated with Rotenone] affects locomotion involved in locomotory behavior] (PMID 23357119)
- repaglinide inhibits the reaction [Rotenone affects locomotion involved in locomotory behavior] (PMID 36538285)
- Roflumilast inhibits the reaction [Rotenone results in decreased locomotion involved in locomotory behavior] (PMID 36706892)
- Rotenone affects locomotion involved in locomotory behavior (PMID 30001633, 32088201, 36538285)
- Rotenone results in decreased locomotion involved in locomotory behavior (PMID 28585189, 29520721, 30222980)
- UCP0054278 inhibits the reaction [Rotenone affects locomotion involved in locomotory behavior] (PMID 22041943)
- Venlafaxine Hydrochloride inhibits the reaction [Rotenone results in decreased locomotion involved in locomotory behavior] (PMID 35104487)
- vinpocetine inhibits the reaction [Rotenone results in decreased locomotion involved in locomotory behavior] (PMID 36965781)
- Rotenone results in decreased locomotory exploration behavior, in Brain (PMID 32392329)
- Rotenone affects lymphocyte homeostasis, in Lymphocytes (PMID 36965781)
- vinpocetine inhibits the reaction [Rotenone affects lymphocyte homeostasis], in Lymphocytes (PMID 36965781)
- Catechin inhibits the reaction [Rotenone results in increased membrane lipid catabolic process], in Corpus Striatum (PMID 35337893)
- Quercetin inhibits the reaction [Rotenone results in increased membrane lipid catabolic process], in Corpus Striatum (PMID 35337893)
- Rotenone affects the reaction [NAD inhibits the reaction [cumene hydroperoxide results in increased membrane lipid catabolic process]], in Liver, Submitochondrial Particles (PMID 3453688)
- Rotenone affects the reaction [NADP inhibits the reaction [cumene hydroperoxide results in increased membrane lipid catabolic process]], in Liver, Submitochondrial Particles (PMID 3453688)
- Rotenone promotes the reaction [Ethyl Methanesulfonate results in increased membrane lipid catabolic process], in Hepatocytes, Cells, Cultured (PMID 10967318)
- Rotenone results in decreased membrane lipid catabolic process, in Intestinal Mucosa (PMID 15720824)
- Rotenone results in increased membrane lipid catabolic process, in Corpus Striatum (PMID 35337893)
- Succinic Acid inhibits the reaction [Rotenone results in decreased membrane lipid catabolic process], in Intestinal Mucosa (PMID 15720824)
- Bibenzyls inhibits the reaction [Rotenone results in decreased membrane organization], in PC12 Cells (PMID 28245986)
- Rotenone results in decreased membrane organization, in PC12 Cells (PMID 28245986)
- Anacardic Acids inhibits the reaction [Rotenone results in decreased memory] (PMID 29520721)
- asiaticoside inhibits the reaction [Rotenone results in decreased memory] (PMID 28238857)
- Rotenone affects memory (PMID 36965781)
- Rotenone results in decreased memory (PMID 28238857, 29520721)
- vinpocetine inhibits the reaction [Rotenone affects memory] (PMID 36965781)
- 1-((5-chloro-1H-indol-2-yl)carbonyl)-4-methylpiperazine inhibits the reaction [Rotenone results in increased microglial cell activation], in Mesencephalon (PMID 30408497)
- 3-(2,4-dichloro-5-methoxyphenyl)-2-sulfanyl-4(3H)-quinazolinone inhibits the reaction [Rotenone results in increased microglial cell activation], in Olfactory Bulb, Microglia (PMID 32088201)
- caryophyllene inhibits the reaction [Rotenone results in increased microglial cell activation], in Corpus Striatum, Microglia (PMID 27316720)
- montelukast inhibits the reaction [Rotenone results in increased microglial cell activation], in Corpus Striatum (PMID 30222980)
- Roflumilast inhibits the reaction [Rotenone results in increased microglial cell activation], in Corpus Striatum (PMID 36706892)
- Roflumilast inhibits the reaction [Rotenone results in increased microglial cell activation], in Substantia Nigra (PMID 36706892)
- Rotenone results in increased microglial cell activation, in Corpus Striatum (PMID 27316720, 30222980, 36706892)
- Rotenone results in increased microglial cell activation, in Olfactory Bulb, Microglia (PMID 32088201)
- Rotenone results in increased microglial cell activation, in Mesencephalon (PMID 30408497)
- Rotenone results in increased microglial cell activation, in Substantia Nigra, Microglia (PMID 29649621)
- Rotenone results in increased microglial cell activation, in Substantia Nigra (PMID 36706892)
- Rotenone results in increased microglial cell activation (PMID 36965781)
- vinpocetine inhibits the reaction [Rotenone results in increased microglial cell activation] (PMID 36965781)
- [Rotenone co-treated with Polylactic Acid-Polyglycolic Acid Copolymer] results in increased microglial cell migration, in Optic Nerve (PMID 23816754)
- 1-((5-chloro-1H-indol-2-yl)carbonyl)-4-methylpiperazine inhibits the reaction [Rotenone results in increased microglial cell proliferation], in Pars Compacta (PMID 30408497)
- Donepezil inhibits the reaction [Rotenone results in increased microglial cell proliferation], in Pars Compacta (PMID 30408497)
- Rotenone results in increased microglial cell proliferation, in Pars Compacta (PMID 30408497)
- EXOG protein inhibits the reaction [Rotenone results in decreased mitochondrial DNA replication], in PC12 Cells (PMID 33515431)
- Rotenone results in decreased mitochondrial DNA replication, in PC12 Cells (PMID 33515431)
- Curcumin analog inhibits the reaction [Rotenone results in decreased mitochondrial electron transport, cytochrome c to oxygen], in Dopaminergic Neurons, Cell Line (PMID 27535828)
- Curcumin inhibits the reaction [Rotenone results in decreased mitochondrial electron transport, cytochrome c to oxygen], in Dopaminergic Neurons, Cell Line (PMID 27535828)
- Rotenone results in decreased mitochondrial electron transport, cytochrome c to oxygen, in Dopaminergic Neurons, Cell Line (PMID 27535828)
- Curcumin analog inhibits the reaction [Rotenone results in decreased mitochondrial electron transport, NADH to ubiquinone], in Dopaminergic Neurons, Cell Line (PMID 27535828)
- Curcumin inhibits the reaction [Rotenone results in decreased mitochondrial electron transport, NADH to ubiquinone], in Dopaminergic Neurons, Cell Line (PMID 27535828)
- Rotenone results in decreased mitochondrial electron transport, NADH to ubiquinone, in Dopaminergic Neurons, Cell Line (PMID 27535828)
- Resveratrol inhibits the reaction [Rotenone results in decreased mitochondrial fission], in PC12 Cells (PMID 26770656)
- Rotenone results in decreased mitochondrial fission, in PC12 Cells (PMID 26770656)
- Resveratrol inhibits the reaction [Rotenone results in decreased mitochondrial fusion], in PC12 Cells (PMID 26770656)
- Rotenone results in decreased mitochondrial fusion, in PC12 Cells (PMID 26770656)
- Rotenone results in increased mitochondrion disassembly, in Dopaminergic Neurons, Cell Line (PMID 26141520)
- 3-(2,4-dichloro-5-methoxyphenyl)-2-sulfanyl-4(3H)-quinazolinone inhibits the reaction [Rotenone results in decreased mitochondrion organization], in Olfactory Bulb, Mitochondria (PMID 32088201)
- Resveratrol inhibits the reaction [Rotenone results in decreased mitochondrion organization], in PC12 Cells (PMID 26770656)
- Rotenone results in decreased mitochondrion organization, in PC12 Cells (PMID 26770656)
- Rotenone results in decreased mitochondrion organization, in Olfactory Bulb, Mitochondria (PMID 32088201)
- Rotenone results in decreased mitochondrion organization, in Brain, Mitochondria (PMID 32392329)
- repaglinide inhibits the reaction [[Rotenone results in increased mitophagy] which results in increased expression of PINK1 mRNA], in Corpus Striatum, Mitochondria (PMID 36538285)
- Rotenone results in increased mitophagy, in Corpus Striatum, Mitochondria (PMID 36538285)
- [Rotenone results in increased mitophagy] which results in increased expression of PINK1 mRNA, in Corpus Striatum, Mitochondria (PMID 36538285)
- Rotenone results in increased monoamine oxidase activity, in Corpus Striatum (PMID 35187747)
- taxifolin inhibits the reaction [Rotenone results in increased monoamine oxidase activity], in Corpus Striatum (PMID 35187747)
- nootkatone inhibits the reaction [Rotenone results in decreased motor behavior], in Brain (PMID 35833337)
- Rotenone results in decreased motor behavior, in Brain (PMID 35833337)
- Edaravone inhibits the reaction [Rotenone promotes the reaction [Apomorphine results in increased musculoskeletal movement]] (PMID 27108097)
- PQQ Cofactor inhibits the reaction [Rotenone promotes the reaction [Apomorphine results in increased musculoskeletal movement]] (PMID 27108097)
- Rotenone promotes the reaction [Apomorphine results in increased musculoskeletal movement] (PMID 27108097)
- Anacardic Acids inhibits the reaction [[Rotenone affects NADH dehydrogenase (ubiquinone) activity] which results in decreased metabolism of Oxygen], in Substantia Nigra, Mitochondria (PMID 29520721)
- Anacardic Acids inhibits the reaction [[Rotenone affects NADH dehydrogenase (ubiquinone) activity] which results in decreased metabolism of Oxygen], in Cerebral Cortex, Mitochondria (PMID 29520721)
- Apigenin inhibits the reaction [Rotenone results in decreased NADH dehydrogenase (ubiquinone) activity], in Substantia Nigra, Mitochondria (PMID 28389404)
- GHRL protein inhibits the reaction [Rotenone results in decreased NADH dehydrogenase (ubiquinone) activity], in Retina, Ganglia, Cell Line, Mitochondria (PMID 29174113)
- GHSR protein affects the reaction [GHRL protein inhibits the reaction [Rotenone results in decreased NADH dehydrogenase (ubiquinone) activity]], in Retina, Ganglia, Cell Line, Mitochondria (PMID 29174113)
- Rotenone affects NADH dehydrogenase (ubiquinone) activity, in Substantia Nigra, Mitochondria (PMID 29520721)
- Rotenone affects NADH dehydrogenase (ubiquinone) activity, in Cerebral Cortex, Mitochondria (PMID 29520721)
- [Rotenone affects NADH dehydrogenase (ubiquinone) activity] which results in decreased metabolism of Oxygen, in Substantia Nigra, Mitochondria (PMID 29520721)
- [Rotenone affects NADH dehydrogenase (ubiquinone) activity] which results in decreased metabolism of Oxygen, in Cerebral Cortex, Mitochondria (PMID 29520721)
- Rotenone results in decreased NADH dehydrogenase (ubiquinone) activity, in Liver, Microsomes (PMID 18022205)
- Rotenone results in decreased NADH dehydrogenase (ubiquinone) activity, in Brain, Substantia Nigra, Mitochondria (PMID 23357119)
- Rotenone results in decreased NADH dehydrogenase (ubiquinone) activity, in Substantia Nigra, Mitochondria (PMID 28389404)
- Rotenone results in decreased NADH dehydrogenase (ubiquinone) activity, in Retina, Ganglia, Cell Line, Mitochondria (PMID 29174113)
- Rotenone results in decreased NADH dehydrogenase (ubiquinone) activity, in Liver, Mitochondria (PMID 34634269)
- Rotenone results in decreased NADH dehydrogenase (ubiquinone) activity, in Corpus Striatum (PMID 35187747)
- taxifolin inhibits the reaction [Rotenone results in decreased NADH dehydrogenase (ubiquinone) activity], in Corpus Striatum (PMID 35187747)
- Rotenone results in increased necrotic cell death, in Corpus Striatum, Neurons (PMID 35337893)
- nardosinone inhibits the reaction [Rotenone results in increased negative regulation of ATP biosynthetic process], in Mitochondria (PMID 35728354)
- Rotenone results in increased negative regulation of ATP biosynthetic process, in Mesencephalon, Dopaminergic Neurons, Cells, Cultured (PMID 31022188)
- Rotenone results in increased negative regulation of ATP biosynthetic process, in Mitochondria (PMID 35728354)
- 2-(2-amino-3-methoxyphenyl)-4H-1-benzopyran-4-one inhibits the reaction [Aprepitant inhibits the reaction [Rotenone results in increased negative regulation of autophagy]], in Corpus Striatum (PMID 37224993)
- 7-methyl-5-(1-((3-(trifluoromethyl)phenyl)acetyl)-2,3-dihydro-1H-indol-5-yl)-7H-pyrrolo(2,3-d)pyrimidin-4-amine inhibits the reaction [Rotenone results in increased negative regulation of autophagy], in Myocytes, Cardiac, Cell Line, Transformed (PMID 33137417)
- ADIPOQ protein inhibits the reaction [Rotenone results in increased negative regulation of autophagy], in Myocytes, Cardiac, Cell Line, Transformed (PMID 33137417)
- Aprepitant inhibits the reaction [Rotenone results in increased negative regulation of autophagy], in Corpus Striatum (PMID 37224993)
- dorsomorphin inhibits the reaction [ADIPOQ protein inhibits the reaction [Rotenone results in increased negative regulation of autophagy]], in Myocytes, Cardiac, Cell Line, Transformed (PMID 33137417)
- dorsomorphin promotes the reaction [Rotenone results in increased negative regulation of autophagy], in Myocytes, Cardiac, Cell Line, Transformed (PMID 33137417)
- Rotenone results in increased negative regulation of autophagy, in Myocytes, Cardiac, Cell Line, Transformed (PMID 33137417)
- Rotenone results in increased negative regulation of autophagy, in Corpus Striatum (PMID 37224993)
- 1-(1-acetyl-piperidine-4-yl)-3-adamantan-1-yl-urea inhibits the reaction [Rotenone results in increased negative regulation of cell population proliferation], in Dopaminergic Neurons, Cell Line (PMID 30472438)
- ADIPOQ protein inhibits the reaction [Rotenone results in increased negative regulation of cell population proliferation], in Myocytes, Cardiac, Cell Line, Transformed (PMID 33137417)
- dorsomorphin inhibits the reaction [ADIPOQ protein inhibits the reaction [Rotenone results in increased negative regulation of cell population proliferation]], in Myocytes, Cardiac, Cell Line, Transformed (PMID 33137417)
- dorsomorphin promotes the reaction [Rotenone results in increased negative regulation of cell population proliferation], in Myocytes, Cardiac, Cell Line, Transformed (PMID 33137417)
- Histone Deacetylase Inhibitors inhibits the reaction [icariin inhibits the reaction [Rotenone results in increased negative regulation of cell population proliferation]], in PC12 Cells (PMID 31251943)
- icariin inhibits the reaction [Rotenone results in increased negative regulation of cell population proliferation], in PC12 Cells (PMID 31251943)
- Rotenone inhibits the reaction [Antimycin A results in increased negative regulation of cell population proliferation], in Kidney, Epithelial Cells, Cell Line (PMID 32522578)
- Rotenone results in increased negative regulation of cell population proliferation, in Dopaminergic Neurons, Cell Line (PMID 30472438)
- Rotenone results in increased negative regulation of cell population proliferation, in PC12 Cells (PMID 31251943)
- Rotenone results in increased negative regulation of cell population proliferation, in Myocytes, Cardiac, Cell Line, Transformed (PMID 33137417)
- 1-(2-methoxyphenyl)-4-(4-(2-phthalimido)butyl)piperazine inhibits the reaction [ziprasidone inhibits the reaction [Rotenone results in increased negative regulation of cellular metabolic process]], in PC12 Cells (PMID 32937854)
- Rotenone results in increased negative regulation of cellular metabolic process, in PC12 Cells (PMID 32937854)
- ziprasidone inhibits the reaction [Rotenone results in increased negative regulation of cellular metabolic process], in PC12 Cells (PMID 32937854)
- Roflumilast inhibits the reaction [Rotenone results in increased negative regulation of dopamine biosynthetic process], in Brain, Corpus Striatum (PMID 37105514)
- Rotenone results in increased negative regulation of dopamine biosynthetic process, in Brain, Corpus Striatum (PMID 37105514)
- 1-(1-acetyl-piperidine-4-yl)-3-adamantan-1-yl-urea inhibits the reaction [Rotenone results in increased negative regulation of glutathione peroxidase activity], in Dopaminergic Neurons, Cell Line (PMID 30472438)
